PROCR: pathway-derived functional interactions
Reactome functional interaction network. Organism: Homo sapiens.

- PROCR is acted on by [activation] PF4, PF4V1.
- PROCR is acted on by [catalysis] F2, THBD.
- PROCR is functionally linked, without direction, to [same complex, shared input] CD177, F2R, PROC, PRTN3.